CCK1 receptor
Class: G protein-coupled receptor
Family: Cholecystokinin receptors
Genes: human CCKAR; mouse Cckar; rat Cckar

Ligands:
- Endogenous: CCK-33 [CCK] (agonist; human)
- Endogenous: CCK-39 [CCK] (agonist; human)
- Endogenous: CCK-58 [CCK] (agonist; human)
- Endogenous: CCK-8 [CCK|Cck|Cck] (agonist; human)
- Endogenous: CCK-8 [CCK|Cck|Cck] (agonist, full agonist; pIC50 9.9; rat; PMID 1975695)
- Endogenous: CCK-8 [CCK|Cck|Cck] (agonist, full agonist; pIC50 7.2; rat; PMID 1975695)
- Approved drug: pentagastrin (agonist, full agonist; pIC50 6.2; rat; PMID 1975695)
- Approved drug: rebamipide (agonist, full agonist; pIC50 4.4; rat; PMID 15556137)
- A-71623 (agonist, full agonist, selective; pIC50 8.4; rat; PMID 1636779)
- ARL-15849 (agonist, full agonist; pKi 10.5; rat; PMID 9476993)
- CCK-33 [CCK] (agonist, full agonist; pKd 9.3; rat; PMID 6256771)
- CCK-4 [CCK] (agonist, full agonist; pIC50 5.3; rat; PMID 1975695)
- CCK-58 [CCK] (agonist, full agonist; pIC50 9.2; mouse; PMID 12370550)
- CE-326597 (agonist, selective; pIC50 7.5; human; PMID 20851601)
- GW-5823 (agonist, full agonist, selective; pIC50 7.6; human; PMID 9276016)
- Glaxo-11p (agonist, full agonist; pIC50 7.2; human; PMID 8558528)
- JMV180 (agonist, full agonist, selective; pIC50 8.3; human; PMID 7654246)
- PD136450 (agonist, full agonist; pKi 5.9; rat; PMID 7516969)
- SR146131 (agonist, full agonist; pIC50 9.3; human; PMID 10215648)
- [125I]DTyr-Gly-[(Nle28,31)CCK-26-33 (agonist, full agonist; pIC50 9.0; human; PMID 3410633)
- gastrin-17 [GAST] (agonist, full agonist; pIC50 6.1; rat; PMID 1975695)
- CI-1015 (antagonist; pKi 5.3; rat; PMID 9438020)
- CI-988 (antagonist; pIC50 5.6; rat; PMID 1975695)
- IQM-97423 (antagonist; pIC50 9.0; rat; PMID 15331911)
- JNJ-17156516 (antagonist; pKi 8.0; human; PMID 17684117)
- L-365260 (antagonist; pIC50 6.6; rat; PMID 1975695)
- L-736380 (antagonist; pIC50 6.4; rat; PMID 8632408)
- L-740093 (antagonist; pKi 5.8; rat; PMID 7969084)
- PD-135158 (antagonist; pIC50 5.9; rat; PMID 1975695)
- PD-140548 (antagonist, selective; pIC50 8.6; rat; PMID 8605955)
- SC-50998 (antagonist; pIC50 7.8; rat)
- T-0632 (antagonist, selective; pIC50 9.6; rat; PMID 8813597)
- TP-680 (antagonist; pKi 8.9; rat; PMID 8730754)
- VL-0395 (antagonist; pIC50 6.7; rat; PMID 12538004)
- YF-476 (antagonist; pIC50 6.9; rat; PMID 9022799)
- YM-022 (antagonist; pKi 6.8; rat; PMID 7910212)
- [3H]devazepide (antagonist; pKd 9.7; human; PMID 3018478)
- devazepide (antagonist, selective; pIC50 9.7; rat; PMID 1975695)
- dexloxiglumide (antagonist; pKi 7.5; human; PMID 17684117)
- lintitript (antagonist; pIC50 8.3; human; PMID 10988332)
- lintitript (antagonist; pIC50 9.7; rat; PMID 7681406)
- lorglumide (antagonist, selective; pIC50 6.7-8.2; rat; PMID 1975695, 2437574)
- loxiglumide (antagonist; pIC50 6.5; rat; PMID 3663268)
- pranazepide (antagonist; pIC50 9.4; rat; PMID 7509389)
- proglumide (antagonist; pIC50 2.2; rat; PMID 3440035)

Rank order of potency: CCK-8, CCK-58, CCK-39, CCK-33 >> gastrin-17, desulfated cholecystokinin-8 > CCK-4 (Human)
Rank order of potency: CCK-8, CCK-58, CCK-39, CCK-33 >> gastrin-17, desulfated cholecystokinin-8 > CCK-4 (Mouse)
Rank order of potency: CCK-8, CCK-58, CCK-39, CCK-33 >> gastrin-17, desulfated cholecystokinin-8 > CCK-4 (Rat)